A biochemical reaction

[Equation]
N-Acetyl-4-O-acetylneuraminate + H2O <=> N-Acetylneuraminate + Acetate

[Compounds]
* H2O (C00001, H2O)
* Acetate (C00033, C2H4O2)
* N-Acetylneuraminate (C00270, C11H19NO9)
* N-Acetyl-4-O-acetylneuraminate (C04015, C13H21NO10)

[Substrate-product pairs]
* N-Acetylneuraminate / N-Acetyl-4-O-acetylneuraminate (RC00055)

This reaction is N-acetyl-4-O-acetylneuraminate 4-O-acetylhydrolase.
KEGG reaction R08600

[Enzymes]
* sialate O-acetylesterase (EC 3.1.1.53)

[Cross-references]
* RHEA: 25567
